A KEGG ortholog group

## Functional classification
- KEGG Orthology (KO) > Brite Hierarchies > Protein families: signaling and cellular processes > Cell adhesion molecules
- KEGG Orthology (KO) > Brite Hierarchies > Protein families: signaling and cellular processes > CD molecules
- Cell adhesion molecules > Immunoglobulin superfamily > Other
- CD molecules > Proteins

The ortholog described above: basal cell adhesion molecule
KEGG ortholog K06578
Symbol: BCAM, LU, CD239

## Genes in model organisms
- Homo sapiens (human): BCAM
- Mus musculus (house mouse): Bcam
- Rattus norvegicus (rat): Bcam
- Danio rerio (zebrafish): bcam

## References
- Parsons SF et al. Lutheran blood group glycoprotein and its newly characterized mouse homologue specifically bind alpha5 chain-containing human laminin with high affinity. Blood 97:312-20 (2001) doi:10.1182/blood.V97.1.312
